Therapeutic applications of engineered exosomes in knee osteoarthritis (KOA)
Unlocking the potential of engineered exosomes for knee osteoarthritis therapy. Hanyue Li, et al. Front Immunol. 2026 Apr 29;17(NA). PMC13167554, F4

Therapeutic applications of engineered exosomes in knee osteoarthritis (KOA). (A) Charge-mediated targeted drug delivery to cartilage. (a) Schematic depiction of cationic exosomes loaded with IL-1RA permeating cartilage tissue via electrostatic attraction; (b) Negatively charged carriers experience electrostatic repulsion from glycosaminoglycans (GAGs) in cartilage, leading to a reduced concentration gradient at the synovial fluid–cartilage interface (from C to K−C) and consequently lower intra-tissue diffusion rates. Adapted from Ref (71). under a CC BY license. (B) Hypoxic M2 macrophage–derived exosomes enriched with miR-124-3p promote chondrocyte proliferation and migration while inhibiting apoptosis and ECM degradation via STAT3 Targeting. Adapted from Ref (72). under a CC BY license. (C) Exosomes derived from bone marrow mesenchymal stem cells (BMSCs) encapsulated in extracellular matrix (ECM)–mimicking hydrogels modulate the TGFB1/Nrf2 Signaling Pathway. Adapted from Ref (73). under a CC BY license. (D) Schematic illustration of exosome-encapsulated stem cell recruitment microparticles for KOA Therapy. (a) Composition of the hydrogel matrix and bioactive components within the microcarriers. (b) Fabrication process of the functionalized microcarriers. (c) Application of the microcarriers in the treatment of KOA. Adapted from Ref (74). under a CC BY license

Candidate Homo sapiens genes, from OCR of the figure and alias matching: STAT3, MSC, TGFB1, MMP13
